Organism: Homo sapiens

Regulation collected from pathway and interaction resources:
1. AR (Androgen receptor) regulates transcription of [this gene product] [HTRIdb; PMID 20610535]
2. hsa-let-7c-5p targets the mRNA of [this gene product] [miRTarBase; PMID 21530537]
3. hsa-let-7e* targets the mRNA of [this gene product] [miRTarBase; PMID 21530537]
4. hsa-let-7f-5p targets the mRNA of [this gene product] [miRTarBase; PMID 21530537]
5. hsa-let-7i targets the mRNA of [this gene product] [miRTarBase; PMID 21530537]
6. hsa-miR-146;hsa-miR-146a targets the mRNA of [this gene product] [miRTarBase; PMID 22992343]
7. Binding partners, no direction known: COPS2 [HINT, HPRD; PMID 25043011, 31444342, 33961781, 11285227, 11337588]; COPS3 [HINT, HPRD, HuRI, InnateDB, IntAct; PMID 12615944, 19141280, 20399188, 25043011, 27029275, 31444342, 32034103, 33961781, 38332366, 11285227, 11337588, 9535219, 32296183]; COPS4 [HINT, HPRD; PMID 23086934, 25043011, 31444342, 33961781, 11285227, 11337588, 14647295, 9707402]; COPS5 [HINT, HPRD; PMID 19615732, 20399188, 25043011, 27029275, 31444342, 33961781, 38332366, 11285227, 11337588]; COPS6 [HINT, HPRD; PMID 19615732, 25043011, 27029275, 31444342, 32034103, 33961781, 38332366, 11285227, 11337588]; COPS7A [HINT, HPRD, Lit-BM-17; PMID 10903862, 25043011, 26496610, 27029275, 33961781, 11285227, 11337588, 17403899, 23213463, 27833851, 9707402]; [this gene product] [HINT, HPRD; PMID 12615944, 25043011, 27029275]; GFER [IntAct, SPIKE; PMID 15304329]; GPS1 [BioGRID, HINT, HPRD, InnateDB; PMID 12324474, 19141280, 20399188, 24421388, 25043011, 27029275, 31444342, 32034103, 33961781, 11285227, 11337588, 19444310]

Intercellular roles and location: intracellular

Target: COPS8
Identifier: Q99627
Protein name: COP9 signalosome complex subunit 8